MNXR168096: reaction in the MetaNetX namespace

Reaction: CMP + a ganglioside GD1alpha (d18:1(4E)) = CMP-N-acetyl-beta-neuraminate + a ganglioside GM1b (d18:1(4E))
Not balanced or not checked.

The same reaction in each source database:
- Rhea 41968: a ganglioside GM1b (d18:1(4E)) + CMP-N-acetyl-beta-neuraminate = a ganglioside GD1alpha (d18:1(4E)) + CMP + H(+)
